MNXR163991: acyl-CoA:acyl-CoA alkyltransferase

Reaction: 2 CoA + an (2R)-2-alkyl-3-oxoalkanoate = 2 an acyl-CoA + H2O
Not balanced or not checked.
Compounds:
- CoA (MNXM727276; chebi:57287), C21H32N7O16P3S, charge -4, SMILES CC(C)(COP(=O)([O-])OP(=O)([O-])OC[C@H]1O[C@@H](N2C=NC3=C2N=CN=C3N)[C@H](O)[C@@H]1OP(=O)([O-])[O-])[C@@H](O)C(=O)NCCC(=O)NCCS
- an (2R)-2-alkyl-3-oxoalkanoate (MNXM743805; metacycM:CPD-19853), C3HO3*2, charge -1, SMILES [*]C(=O)[C@@H]([*])C(=O)[O-]
- an acyl-CoA (MNXM729253; metacycM:ACYL-COA), C22H31N7O17P3S*, charge -4, SMILES [*]C(=O)SCCNC(=O)CCNC(=O)[C@H](O)C(C)(C)COP(=O)([O-])OP(=O)([O-])OC[C@H]1O[C@@H](N2C=NC3=C2N=CN=C3N)[C@H](O)[C@@H]1OP(=O)([O-])[O-]
- H2O (WATER; mnx:WATER), H2O, charge 0, SMILES [H]O[H]
EC numbers: 2.3.3.20 (acyl-CoA:acyl-CoA alkyltransferase)

The same reaction in each source database:
- MetaCyc RXN-18555: 2 an acyl-CoA + H2O => an (2R)-2-alkyl-3-oxoalkanoate + 2 coenzyme A + H+
